chlorpyrifos-methyl
Danio rerio, Comparative Toxicogenomics Database, MeSH C007031

Chlorpyrifos-methyl results in decreased activity of protein:
- slco1d1 (PMID 25088042)

Interactions in context:
- chlorpyrifos-methyl binds to and results in increased activity of ESR2B protein (PMID 33049310)
- chlorpyrifos-methyl binds to and results in increased activity of THRB protein (PMID 33049310)
